CDH2: pathway-derived functional interactions
Reactome functional interaction network. Organism: Homo sapiens.

- CDH2 acts on [activation, same complex, same reaction] FER.
- CDH2 acts on [activation] FGF6, FGFR1, GJA1, GRIA2, PIK3CA, PIK3R1, PIP5K1C, PTPN11, RHOA.
- CDH2 acts on and is acted on by [activation, catalysis, same complex, shared input] FAM20C.
- CDH2 inhibits (-) [inhibition, same complex, shared input] CDC42.
- CDH2 is acted on by [activation, same complex, shared input] ABL1.
- CDH2 is acted on by [activation] ADAM10, BDNF, CABLES1, FAM20A, MET, NTRK2, ROBO1, SLIT1.
- CDH2 is acted on by [catalysis] MAP2K6.
- CDH2 is functionally linked, without direction, to [activation, inhibition] RAC1.
- CDH2 is functionally linked, without direction, to [same complex, shared input] AXIN1, BNIP2, BOC, CDON, CREBBP, CTNNA1, CTNNB1, CTNND1, JUP, LRP5, MAPK11, MAPK12, MAPK14, PTPN1, SPAG9.
- CDH2 is functionally linked, without direction, to [same complex] CTNNA2.
- CDH2 is functionally linked, without direction, to [same reaction] DCTN1, KIF5B, MAPRE1.